# beta-Snyderol
KEGG compound C17179

Properties
* Formula: C15H25BrO
* Exact mass: 300.1089
* Mol weight: 301.26

Cross-references
* CAS: 59403-81-5
* PubChem: 135626093
* KNApSAcK: C00011574
